CDC24 (SGD:S000000039)
Organism: Saccharomyces cerevisiae S288C
Type: Gene Ontology causal activity model

Annotated activities:
- CDC24 has guanyl-nucleotide exchange factor activity; input CDC42 [direct assay: PMID 8300560]
- CDC24 acts in septin ring organization [mutant phenotype: PMID 16371506]
- CDC24 acts in cellular bud site selection [mutant phenotype: PMID 7019215]
- CDC24 acts in regulation of exit from mitosis [mutant phenotype: PMID 12234925]
- CDC24 acts in protein localization to cell cortex (input SPA2) [mutant phenotype: PMID 16325503]
- CDC24 acts in chemotropism (part of response to pheromone triggering conjugation with cellular fusion) [mutant phenotype: PMID 9428768]
Other statements:
- CDC24 (located in cellular bud neck) [direct assay: PMID 10087263]
- CDC24 (located in cellular bud tip) [direct assay: PMID 10655592]
- CDC24 (located in cytoplasm) [direct assay: PMID 10655592]
- CDC24 (located in incipient cellular bud site) [direct assay: PMID 10655592]
- CDC24 (located in mating projection tip) [direct assay: PMID 10087263]
- CDC24 (located in nucleus) [direct assay: PMID 10655592]
- CDC24 (part of Cdc24p-Far1p-Gbetagamma complex) [direct assay: PMID 10087263]